receptor
Organism: Homo sapiens
Source: CellCall, functional category of intercellular communication

Members (188):
- ACVR1, ACVR1B, ACVR1C, ACVR2A, ACVR2B, ADCYAP1R1, ADIPOR1, ADIPOR2, ADRB1, ADRB2, AGTR1, AVPR2, AXL, BDKRB1, BDKRB2, BMPR1A, BMPR1B, BMPR2, CCR1, CCR10, CCR2, CCR3, CCR4, CCR5, CCR6, CCR7, CCR8, CCR9, CD244, CD40, CLDN1, CLDN16, CLDN18, CLDN19, CLDN5, CLDN6, CLDN7, CLDN8, CLDN9, CNTFR, CRHR1, CRHR2, CRLF2, CSF1R, CSF2RA, CSF2RB, CSF3R, CX3CR1, CXCR1, CXCR2
- CXCR3, CXCR4, CXCR5, CXCR6, EDAR, EDNRA, EDNRB, EGFR, EPHA1, EPHA2, EPHA3, EPHA4, EPHA5, EPHA6, EPHA7, EPHA8, EPHB1, EPHB2, EPHB3, EPHB4, EPHB6, EPOR, ERBB2, ERBB3, ERBB4, FAS, FGFR1, FGFR2, FGFR3, FGFR4, FLT1, FLT3, FLT4, FSHR, FZD1, FZD10, FZD2, FZD3, FZD4, FZD5, FZD6, FZD7, FZD8, FZD9, GCGR, GHR, GHRHR, GHSR, GIPR, GLP1R
- GNRHR, IFNAR1, IFNAR2, IFNGR1, IFNGR2, IFNLR1, IGF1R, IL10RA, IL10RB, IL11RA, IL12RB1, IL12RB2, IL13RA1, IL13RA2, IL15RA, IL1R1, IL1RAP, IL20RA, IL20RB, IL21R, IL22RA1, IL22RA2, IL23R, IL2RA, IL2RB, IL2RG, IL3RA, IL4R, IL5RA, IL6R, IL6ST, IL7R, IL9R, INSR, KDR, KIT, LEPR, LHCGR, LIFR, LRP5, LRP6, LTBR, MC2R, MET, MPL, NECTIN1, NECTIN2, NECTIN4, NGFR, NOTCH1
- NOTCH2, NOTCH3, NOTCH4, NPR1, NPR2, NPY1R, NTRK1, NTRK2, NTRK3, OSMR, OXTR, PDGFRA, PDGFRB, PRLR, PTCH1, PTGER3, PTH1R, RNF43, RXFP1, RXFP3, SSTR1, SSTR2, SSTR3, SSTR5, TEK, TGFBR1, TGFBR2, TLR4, TNFRSF10A, TNFRSF10B, TNFRSF11A, TNFRSF13C, TNFRSF14, TNFRSF1A, TNFRSF1B, TSHR, VIPR2, XCR1